Target: OPRD1
Organism: Homo sapiens
Identifier: P41143
Protein name: Delta-type opioid receptor

Regulation collected from pathway and interaction resources:
GRK2 (G protein-coupled receptor kinase 2) inhibits OPRD1 [HPRD, HPRD-phos, PhosphoPoint, PhosphoSite, SIGNOR, iPTMnet, phosphoELM; PMID 11040053, 10893226, 16135360, 17322005, 18395423, 19344370, 32444688]
POMC (Pro-opiomelanocortin) activates OPRD1 [CellChatDB, CellTalkDB, EMBRACE, Fantom5, Guide2Pharma, HPMR, Ramilowski2015, SIGNOR, STRING, connectomeDB2020, iTALK, scConnect; PMID 154641439686407, 15464143, 9686407, 97]
PENK (Proenkephalin-A) activates OPRD1 [CA1, CellChatDB, CellPhoneDB, CellTalkDB, Cui2007, EMBRACE, Fantom5, Guide2Pharma, Ramilowski2015, STRING, Wang, connectomeDB2020, iTALK, scConnect; PMID 9686407, 15082510]
POMC complex acts on OPRD1 [CellChatDB, CellPhoneDB; PMID 29934561, 34724150]
PRKCA (Protein kinase C alpha type) acts on OPRD1 [HPRD, HPRD-phos, NetworKIN, PhosphoPoint, PhosphoSite, SIGNOR, iPTMnet, phosphoELM; PMID 11085981, 17570479]
CXCL13 (C-X-C motif chemokine 13) acts on OPRD1 [CellTalkDB, Fantom5, STRING, iTALK; PMID 32196115]
GNAI2 (Guanine nucleotide-binding protein G(i) subunit alpha-2) acts on OPRD1 [CellTalkDB, Cellinker, EMBRACE, Fantom5, HPRD, Ramilowski2015, connectomeDB2020, iTALK; PMID 1671672]
PDYN (Proenkephalin-B) activates OPRD1 [CellChatDB, CellPhoneDB, CellTalkDB, Fantom5, Guide2Pharma, KEGG, Ramilowski2015, SIGNOR, STRING, connectomeDB2020, iTALK, scConnect; PMID 9686407]
PPBP (Platelet basic protein) inhibits OPRD1 [SIGNOR; PMID 9686407]
PRKCD (Protein kinase C delta type) acts on OPRD1 [HPRD, HPRD-phos, PhosphoPoint, PhosphoSite, SIGNOR, iPTMnet, phosphoELM; PMID 11085981]
PRKCE (Protein kinase C epsilon type) acts on OPRD1 [HPRD, HPRD-phos, PhosphoPoint, PhosphoSite, SIGNOR, iPTMnet, phosphoELM; PMID 11085981]
Signalling regulators without a cited paper, each acts on OPRD1: A0A0S2Z3I6, CDK5 [iPTMnet]; GRK3 [PhosphoSite]; PRKCB, PRKCG [HPRD, phosphoELM]
IKZF1 (DNA-binding protein Ikaros) induces transcription of OPRD1 [ExTRI, NTNU.Curated; PMID 11823468, 12431989]
MBD2 (Methyl-CpG-binding domain protein 2) induces transcription of OPRD1 [ExTRI, NTNU.Curated; PMID 12890683, 15769948]
USF1 (Upstream stimulatory factor 1) induces transcription of OPRD1 [ExTRI, NTNU.Curated; PMID 11583993, 12431989]
AR (Androgen receptor) regulates transcription of OPRD1 [HTRIdb; PMID 20610535]
ETS1 (Protein C-ets-1) induces transcription of OPRD1 [ExTRI, NTNU.Curated; PMID 11583993]
RELA (Transcription factor p65) induces transcription of OPRD1 [ExTRI, NTNU.Curated; PMID 17150179]
115077 inhibits OPRD1 [SIGNOR; PMID 9686407]
5311080 acts on OPRD1 [Guide2Pharma; PMID 9849897]
5486827 inhibits OPRD1 [SIGNOR; PMID 9686407]
Phosphorylation at Ser344 by PRKCA [HPRD, KEA, SIGNOR, phosphoELM; PMID 11085981, 17570479]; PRKCE [HPRD, KEA, SIGNOR, phosphoELM; PMID 11085981]; PRKCD [HPRD, KEA, SIGNOR, phosphoELM; PMID 11085981]; PRKCB [HPRD, phosphoELM]; PRKCG [HPRD, phosphoELM]
Phosphorylation at Thr358 by GRK2 [HPRD, KEA, PhosphoSite, SIGNOR, phosphoELM; PMID 11040053]
Phosphorylation at Thr361 by GRK2 [HPRD, KEA, PhosphoSite, phosphoELM; PMID 11040053]; GRK3 [PhosphoSite]
Phosphorylation at Ser363 by GRK2 [HPRD, KEA, PhosphoSite, SIGNOR, phosphoELM; PMID 11040053]; GRK3 [PhosphoSite]
Binding partners, no direction known: ADRB2 [HPRD, InnateDB, Lit-BM-17; PMID 11278447]; GPRASP1 [HINT, LMPID, Lit-BM-17; PMID 12142540, 15086532, 23441177]; OPRD1 [HINT, InnateDB, Lit-BM-17; PMID 11278447, 31807708, 36638794]; OPRM1 [BioGRID, HPRD; PMID 11069979, 21220103]

Intercellular roles and location: adhesion, cell adhesion, cell surface, cell surface ligand, extracellular, intracellular, plasma membrane, receptor, transmembrane